Threonine and Lysine Metabolism in Escherichia coli W
Subsystem of iWFL_1372, a genome-scale metabolic model of Escherichia coli W. It holds 19 reactions and 19 genes.

1. Aspartate kinase, EC 2.7.2.4
   L-Aspartate + ATP <-> 4-Phospho-L-aspartate + ADP  (cytosol)
   Genes: thrA [ECW_m0002] or metL [ECW_m4297] or lysC [ECW_m4386]

2. Aspartate-semialdehyde dehydrogenase, EC 1.2.1.11
   L-Aspartate 4-semialdehyde + NADP+ + Phosphate <-> 4-Phospho-L-aspartate + H+ + NADPH  (cytosol)
   Genes: asd [ECW_m3693]

3. L-allo-threonine dehydrogenase, EC 1.1.1.381
   L-Allo-threonine + NADP+ <-> L-2-Amino-3-oxobutanoate + H+ + NADPH  (cytosol)
   Genes: ydfG [ECW_m1675]

4. L-2-amino-3-oxobutanoate decarboxylation (spontaneous), EC 1.1.1.381
   L-2-Amino-3-oxobutanoate + H+ -> Aminoacetone + CO2  (cytosol)
   Genes: none (spontaneous)

5. Aminopropanol dehydrogenase reversible, EC 2.3.1.37, 1.1.1.75
   Aminoacetone + H+ + NADH <-> 1-Aminopropan-2-ol + NAD+  (cytosol)
   Genes: gldA [ECW_m4302]

6. Homoserine dehydrogenase (NADPH), EC 1.1.1.3
   L-Homoserine + NADP+ <-> L-Aspartate 4-semialdehyde + H+ + NADPH  (cytosol)
   Genes: metL [ECW_m4297] or thrA [ECW_m0002]

7. Dihydrodipicolinate synthase
   L-Aspartate 4-semialdehyde + Pyruvate -> 2,3-Dihydrodipicolinate + 2 H2O + H+  (cytosol)
   Genes: dapA [ECW_m2701]

8. Dihydrodipicolinate reductase (NADPH), EC 1.3.1.26
   2,3-Dihydrodipicolinate + H+ + NADPH -> NADP+ + 2,3,4,5-Tetrahydrodipicolinate  (cytosol)
   Genes: dapB [ECW_m0030]

9. Tetrahydrodipicolinate succinylase, EC 2.3.1.117
   H2O + Succinyl-CoA + 2,3,4,5-Tetrahydrodipicolinate -> CoA + N-Succinyl-2-L-amino-6-oxoheptanedioate  (cytosol)
   Genes: dapD [ECW_m0161]

10. Succinyldiaminopimelate transaminase, EC 2.6.1.17
   2-Oxoglutarate + N-Succinyl-LL-2,6-diaminoheptanedioate <-> L-Glutamate + N-Succinyl-2-L-amino-6-oxoheptanedioate  (cytosol)
   Genes: argD [ECW_m3615]

11. Homoserine kinase, EC 2.7.1.39
   ATP + L-Homoserine -> ADP + H+ + O-Phospho-L-homoserine  (cytosol)
   Genes: thrB [ECW_m0003]

12. Threonine synthase, EC 4.2.3.1
   H2O + O-Phospho-L-homoserine -> Phosphate + L-Threonine  (cytosol)
   Genes: thrC [ECW_m0004]

13. Threonine aldolase, EC 4.1.2.5, 4.1.2.48
   L-Threonine -> Acetaldehyde + Glycine  (cytosol)
   Genes: glyA [ECW_m2777] or ltaE [ECW_m0979]

14. Phospho-L-threonine phosphatase (periplasmic), EC 3.1.3
   H2O + L-Threonine O-3-phosphate -> Phosphate + L-Threonine  (periplasm)
   Genes: aphA [ECW_m4420]

15. Succinyl-diaminopimelate desuccinylase, EC 3.5.1.18
   H2O + N-Succinyl-LL-2,6-diaminoheptanedioate -> LL-2,6-Diaminoheptanedioate + Succinate  (cytosol)
   Genes: dapE [ECW_m2691]

16. Diaminopimelate epimerase, EC 5.1.1.7
   LL-2,6-Diaminoheptanedioate <-> Meso-2,6-Diaminoheptanedioate  (cytosol)
   Genes: dapF [ECW_m4110]

17. Diaminopimelate decarboxylase, EC 4.1.1.20
   Meso-2,6-Diaminoheptanedioate + H+ -> CO2 + L-Lysine  (cytosol)
   Genes: lysA [ECW_m3083]

18. Lysine decarboxylase, EC 4.1.1.18
   H+ + L-Lysine -> 1,5-Diaminopentane + CO2  (cytosol)
   Genes: ldcC [ECW_m0182]

19. L-allo-Threonine Aldolase
   L-Allo-threonine -> Acetaldehyde + Glycine  (cytosol)
   Genes: glyA [ECW_m2777] or ltaE [ECW_m0979]

Genes: asd, thrA, metL, lysC, gldA, ydfG, lysA, dapF, dapB, dapA, thrB, ldcC, aphA, dapE, argD, dapD, glyA, ltaE, thrC